Possible Homo sapiens genes, matched automatically to the figure's text: TLR4, NOTCH1, MYD88, CYLD, HES1

Caption: Role of TLR4 signaling pathway in DPN. During diabetes, increased expression of TLR4 recruits cytoplasmic TIR domain-containing adaptor proteins, such as myeloid differentiation primary response protein 88 (MyD88), followed by activation of IκB kinase (IKK), leading to activating nuclear factor (NF)-κB and subsequent release of proinflammatory cytokines. High glucose exposure induced the expression of Notch1 and hairy and enhancer of split 1 (HES1) and Notch1 intracellular domain (NICD1) in DRG neurons. HES1 is a downstream transcription factor of Notch1. Both TLR4 and Notch1 induce NF-κB through activating IKK, followed by phosphorylating IκB. HES1 activates IKK by inhibiting the cylindromatosis lysine 63 deubiquitinase (CYLD), a negative IKK complex regulator. Activation of TLR4 has been associated with the downregulation of the gamma-aminobutyric acid B (GABAB) receptor. Activation of GABAB receptors reduced the expression of phospho-cAMP-response element binding protein (p-CREB), N-methyl D-aspartate receptor subtype 2B (NR2B), extracellular signal-regulated kinase (ERK), and PKC. Both ERK and PKC can activate IKK. CREB in the nucleus binds to its cofactors, REB-binding protein (REBBP), P300, and CREB-regulated transcription co-activators (CRTCs), to form a complex, which interacts with RNA polymerase II to enhance the expression of the glucose production gene, promoting gluconeogenesis
Paper: Crumbling Pathogenesis and Biomarkers for Diabetic Peripheral Neuropathy. Zhao Zhong Chong, et al. Biomedicines. 2025 Feb;13(2). PMC11853266, F5
Pathway figure: TLR4 signaling pathway in DPN
